Deleted entry
EC 2.4.1.57
Class: Transferases > Glycosyltransferases > Hexosyltransferases

## Comment
* Deleted entry: phosphatidylinositol alpha-mannosyltransferase. Newer studies have shown that this is catalysed by two independent activities now covered by EC 2.4.1.345, phosphatidyl-myo-inositol alpha-mannosyl transferase and EC 2.4.1.346, phosphatidyl-myo-inositol dimannoside synthase

## History
* EC 2.4.1.57 created 1972, modified 2003, deleted 2017
